LAS1 (SGD:S000001771)
Organism: Saccharomyces cerevisiae S288C
Type: Gene Ontology causal activity model

Annotated activities:
- LAS1 has endonuclease activity [PMID 26638174]
- LAS1 acts in cleavage in ITS2 between 5.8S rRNA and LSU-rRNA of tricistronic rRNA transcript (SSU-rRNA, 5.8S rRNA, LSU-rRNA) [PMID 23175604]
- LAS1 acts in maturation of 5.8S rRNA [PMID 22083961]
- LAS1 acts in maturation of LSU-rRNA [PMID 22083961]
Other statements:
- LAS1 (located in cytoplasm) [PMID 22083961]
- LAS1 (located in mitochondrion) [PMID 14576278]
- LAS1 (located in nucleolus) [PMID 23175604]
- LAS1 (located in nucleus) [PMID 8582632]
- LAS1 (part of preribosome, large subunit precursor) [PMID 23175604]
- cleavage in ITS2 between 5.8S rRNA and LSU-rRNA of tricistronic rRNA transcript (SSU-rRNA, 5.8S rRNA, LSU-rRNA)